Protein: KIF2C (kinesin family member 2C)
Organism: Homo sapiens
Source: PhosphoSitePlus regulatory sites
Protein type: Cancer Testis Antigen (CTA); Microtubule-binding; Motility/polarity/chemotaxis; Motor
UniProt: Q99661

Modified sites with a known effect (9):
- S95 phosphorylation: IQKQKRRsVNSKIPA | function: molecular association, regulation; intracellular localization; activity, inhibited | process: cytoskeletal reorganization | protein binding: EB1 (disrupted) | note: involved in microtubule tip tracking | PMID 14960279; 19632184
- S109 phosphorylation: APKESLRsRSTRMST | function: molecular association, regulation; intracellular localization; activity, inhibited | process: cytoskeletal reorganization | protein binding: EB1 (disrupted) | note: involved in microtubule tip tracking | PMID 14960279; 19632184
- S111 phosphorylation: KESLRSRsTRMSTVS | function: molecular association, regulation; intracellular localization; activity, inhibited | process: cytoskeletal reorganization | protein binding: EB1 (disrupted) | note: involved in microtubule tip tracking | PMID 14960279; 19632184; 23055517
- S115 phosphorylation: RSRSTRMsTVSELRI | function: intracellular localization; activity, inhibited | process: cytoskeletal reorganization | PMID 14960279
- S192 phosphorylation: VNSVRRKsCLVKEVE | function: intracellular localization; activity, inhibited | process: cytoskeletal reorganization | note: Inhibits its microtubule depolymerization activity | PMID 14960279; 23055517
- T537 phosphorylation: LGQNKAHtPFRESKL | domain Kinesin | function: intracellular localization; activity, inhibited | process: cell cycle regulation; cytoskeletal reorganization | note: microtubule end does not accelerate ADP dissociation; reduced microtubule depolymerization activity and reduced microtubule-stimulated ATPase activity;  abolishes long microtubule end residence events | PMID 20368358; 29230353
- S632 phosphorylation: EELSSQMsSFNEAMT | function: enzymatic activity, induced | process: cell cycle regulation; cytoskeletal reorganization | note: 1) Regulates catalytic activity of KIF2C 2) Activates KIF2C during mitosis. 3) Phosphorylation is required for microtubule depolymerization and proper spindle assembly. 4) Prevention of S632/S633 phosphorylation leads to chromosome segregation defects in anaphase. | PMID 25504441
- S633 phosphorylation: ELSSQMSsFNEAMTQ | function: enzymatic activity, induced | process: cell cycle regulation; cytoskeletal reorganization | note: 1) Regulates catalytic activity of KIF2C 2) Activates KIF2C during mitosis. 3) Phosphorylation is required for microtubule depolymerization and proper spindle assembly. 4) Prevention of S632/S633 phosphorylation leads to chromosome segregation defects in anaphase. | PMID 25504441
- S715 phosphorylation: MQLEEQAsRQISSKK | function: molecular association, regulation; enzymatic activity, induced | note: improves its MT-binding affinity, stimulates its MT depolymerization activity, accurate chromosome segregation | PMID 26206521
